Trichothecene biosynthesis in Trichoderma harzianum (Hypocrea lixii)

Class: Sesquiterpene biosynthesis

Member: Trichodiene synthase, gene TRI5, UniProt Q6A1B7, EC 4.2.3.6
  (2E,6E)-farnesyl diphosphate = trichodiene + diphosphate [RHEA:12052]
